Cpt1b (MGI:MGI:1098297)
Organism: Mus musculus
Type: Gene Ontology causal activity model

Annotated activities:
- Cpt1b has carnitine O-palmitoyltransferase activity [author statement supported by traceable reference: PMID 8830050]
- Cpt1b acts causally upstream of or within long-chain fatty acid transport [author statement supported by traceable reference: PMID 8830050]
Other statements:
- Cpt1b (located in mitochondrial outer membrane) [author statement supported by traceable reference: PMID 8830050]
- Cpt1b (located in mitochondrion (part of brain)) [high throughput direct assay: PMID 14651853]
- Cpt1b (located in mitochondrion (part of heart)) [high throughput direct assay: PMID 14651853]
- Cpt1b (located in mitochondrion (part of liver)) [high throughput direct assay: PMID 14651853]
- Cpt1b (located in mitochondrion (part of metanephros)) [high throughput direct assay: PMID 14651853]
- Cpt1b (located in mitochondrion) [high throughput direct assay: PMID 18614015]